Equation: a alpha-D-Glc-(1->2)-alpha-D-Glc-(1->3)-alpha-D-Glc-(1->3)-alpha-D-Man-(1->2)-alpha-D-Man-(1->2)-alpha-D-Man-(1->3)-[alpha-D-Man-(1->2)-alpha-D-Man-(1->3)-[alpha-D-Man-(1->2)-alpha-D-Man-(1->6)]-alpha-D-Man-(1->6)]-beta-D-Man-(1->4)-beta-D-GlcNAc-(1->4)-alpha-D-GlcNAc-diphospho-di-trans,poly-cis-dolichol + L-asparaginyl-[protein] = N(4)-(alpha-D-Glc-(1->2)-alpha-D-Glc-(1->3)-alpha-D-Glc-(1->3)-alpha-D-Man-(1->2)-alpha-D-Man-(1->2)-alpha-D-Man-(1->3)-[alpha-D-Man-(1->2)-alpha-D-Man-(1->3)-[alpha-D-Man-(1->2)-alpha-D-Man-(1->6)]-alpha-D-Man-(1->6)]-beta-D-Man-(1->4)-beta-D-GlcNAc-(1->4)-beta-D-GlcNAc)-L-asparaginyl-[protein] + a di-trans,poly-cis-dolichyl diphosphate + H(+)
Left side:
- a alpha-D-Glc-(1->2)-alpha-D-Glc-(1->3)-alpha-D-Glc-(1->3)-alpha-D-Man-(1->2)-alpha-D-Man-(1->2)-alpha-D-Man-(1->3)-[alpha-D-Man-(1->2)-alpha-D-Man-(1->3)-[alpha-D-Man-(1->2)-alpha-D-Man-(1->6)]-alpha-D-Man-(1->6)]-beta-D-Man-(1->4)-beta-D-GlcNAc-(1->4)-alpha-D-GlcNAc-diphospho-di-trans,poly-cis-dolichol: POLYMER:19512; formula C108H182N2O77P2(C5H8)n-1, charge (-2)(0)n-1; polymer of CHEBI:132523
- L-asparaginyl-[protein]: GENERIC:12804; reactive part L-asparagine residue (CHEBI:50347)
Right side:
- N(4)-(alpha-D-Glc-(1->2)-alpha-D-Glc-(1->3)-alpha-D-Glc-(1->3)-alpha-D-Man-(1->2)-alpha-D-Man-(1->2)-alpha-D-Man-(1->3)-[alpha-D-Man-(1->2)-alpha-D-Man-(1->3)-[alpha-D-Man-(1->2)-alpha-D-Man-(1->6)]-alpha-D-Man-(1->6)]-beta-D-Man-(1->4)-beta-D-GlcNAc-(1->4)-beta-D-GlcNAc)-L-asparaginyl-[protein]: GENERIC:12806; reactive part N(4)-(alpha-D-Glc-(1->2)-alpha-D-Glc-(1->3)-alpha-D-Glc-(1->3)-alpha-D-Man-(1->2)-alpha-D-Man-(1->2)-alpha-D-Man-(1->3)-[alpha-D-Man-(1->2)-alpha-D-Man-(1->3)-[alpha-D-Man-(1->2)-alpha-D-Man-(1->6)]-alpha-D-Man-(1->6)]-beta-D-Man-(1->4)-beta-D-GlcNAc-(1->4)-beta-D-GlcNAc)-L-asparaginyl residue (CHEBI:132537)
- a di-trans,poly-cis-dolichyl diphosphate: POLYMER:19506; formula C20H35O7P2(C5H8)n-1, charge (-3)(0)n-1; polymer of CHEBI:57497
- H(+) [hydron]: CHEBI:15378; formula H, charge 1; SMILES [H+]
Status: approved, chemically balanced.
Specific form of: a di-trans,poly-cis-dolichyl diphosphooligosaccharide + L-asparaginyl-[protein] = N(4)-(oligosaccharide-(1->4)-N-acetyl-beta-D-glucosaminyl-(1->4)-N-acetyl-beta-D-glucosaminyl)-L-asparaginyl-[protein] + a di-trans,poly-cis-dolichyl diphosphate + H(+) (RHEA:22980)

Literature: PMID:21605711, PMID:6933437

Enzyme classification: EC 2.4.99.18, dolichyl-diphosphooligosaccharide--protein glycotransferase
Gene Ontology function: GO:0004579 dolichyl-diphosphooligosaccharide-protein glycotransferase activity
Cross-references: MetaCyc 2.4.1.119-RXN; KEGG R05976
Rhea entry RHEA:50348.
